MNXR133804: reaction in the MetaNetX namespace

Reaction: acetoin + H(+) + NADPH = butane-2,3-diol + NADP(+)
Mass and charge balanced.
Compounds:
- acetoin (MNXM1092472; chebi:15688), C4H8O2, charge 0, SMILES CC(=O)C(C)O
- H(+) (MNXM1; mnx:PROTON), H, charge 1, SMILES [H+]
- NADPH (MNXM738702; chebi:57783), C21H26N7O17P3, charge -4, SMILES NC(=O)C1=CN([C@@H]2O[C@H](COP(=O)([O-])OP(=O)([O-])OC[C@H]3O[C@@H](N4C=NC5=C4N=CN=C5N)[C@H](OP(=O)([O-])[O-])[C@@H]3O)[C@@H](O)[C@H]2O)C=CC1
- butane-2,3-diol (MNXM44972; chebi:62064), C4H10O2, charge 0, SMILES CC(O)C(C)O
- NADP(+) (MNXM5; chebi:58349), C21H25N7O17P3, charge -3, SMILES NC(=O)C1=CC=C[N+]([C@@H]2O[C@H](COP(=O)([O-])OP(=O)([O-])OC[C@H]3O[C@@H](N4C=NC5=C4N=CN=C5N)[C@H](OP(=O)([O-])[O-])[C@@H]3O)[C@@H](O)[C@H]2O)=C1
EC numbers: 1.1.1.1 (alcohol dehydrogenase); 1.1.1.153 (sepiapterin reductase (L-erythro-7,8-dihydrobiopterin forming)); 1.1.1.156 (glycerol 2-dehydrogenase (NADP(+))); 1.1.1.4 ((R,R)-butanediol dehydrogenase); 1.1.1.72 (glycerol dehydrogenase (NADP(+))); 1.3.1.20 (trans-1,2-dihydrobenzene-1,2-diol dehydrogenase)

The same reaction in each source database:
- SABIO-RK 9565: H+ + NADPH + Acetoin = NADP+ + 2,3-Butanediol
